Regulator: DUSP1
Type: protein
Organism: Homo sapiens
Identifier: P28562
Protein name: Dual specificity protein phosphatase 1

Targets:
- DUSP1 up-regulates the activity of RUNX2 by dephosphorylation at Ser118. PMID 27031422
- DUSP1 down-regulates ERK1/2 (protein family) by dephosphorylation. PMID 10617468
- DUSP1 down-regulates Gbeta (protein family) by dephosphorylation. PMID 10617468
- DUSP1 down-regulates the activity of JUN by dephosphorylation. PMID 26734995
- DUSP1 down-regulates MAPK1 by dephosphorylation. PMID 10617468
- DUSP1 down-regulates the activity of MAPK1 by dephosphorylation at Tyr187, Thr185. PMID 7535768
- DUSP1 down-regulates the activity of MAPK14 by dephosphorylation. PMID 17158101, PMID 12356755, PMID 20626350
- DUSP1 down-regulates the activity of MAPK3 by dephosphorylation at Tyr204, Thr202. PMID 7535768
- DUSP1 down-regulates MAPK3 by dephosphorylation. PMID 10617468
- DUSP1 down-regulates MAPK8 by dephosphorylation. PMID 9020184
- DUSP1 down-regulates MAPK9 by dephosphorylation. PMID 8626452